Curated chemical-gene interactions, Comparative Toxicogenomics Database
Organism: Danio rerio

The compound results in decreased expression of mRNA:
- hmgcra (PMID 32979392)

Compound: diethanolamine (MeSH C020283)
